Reactions of EC class 4.1.2 outside named pathways (BKMS-react)

1. 2-dehydropantoate = 3-methyl-2-oxobutanoate + formaldehyde
   enzyme: 2-dehydropantoate aldolase (EC 4.1.2.12)
   note: natural substrates
   ids: KEGG R01216; MetaCyc KETOPANTOALDOLASE-RXN; BRENDA BR343
2. erythrulose 1-phosphate = glycerone phosphate + formaldehyde
   enzyme: rhamnulose-1-phosphate aldolase (EC 4.1.2.19); ketotetrose-phosphate aldolase (EC 4.1.2.2)
   note: natural substrates
   ids: KEGG R01014; MetaCyc KETOTETROSE-PHOSPHATE-ALDOLASE-RXN; BRENDA BR351,BS1710
3. N,N-dimethylaniline N-oxide = N-methylaniline + formaldehyde
   enzyme: dimethylaniline-N-oxide aldolase (EC 4.1.2.24)
   note: natural substrates
   ids: KEGG R03345; MetaCyc DIMETHYLANILINE-N-OXIDE-ALDOLASE-RXN; BRENDA BR356
4. L-threo-3-Phenylserine = glycine + benzaldehyde
   enzyme: phenylserine aldolase (EC 4.1.2.26); D-threonine aldolase (EC 4.1.2.42); low-specificity L-threonine aldolase (EC 4.1.2.48)
   note: natural substrates
   ids: KEGG R01766; MetaCyc PHENYLSERINE-ALDOLASE-RXN; SABIO-RK 1864; BRENDA BR358,BS381818
5. (24R,241R)-fucosterol epoxide = desmosterol + acetaldehyde
   enzyme: fucosterol-epoxide lyase (EC 4.1.2.33)
   note: natural substrates
   ids: KEGG R03723; MetaCyc FUCOSTEROL-EPOXIDE-LYASE-RXN; BRENDA BR48319
6. 4-hydroxy-3-hexanone = 2 propanal
   enzyme: propioin synthase (EC 4.1.2.35); benzoin aldolase (EC 4.1.2.38)
   note: natural substrates
   ids: KEGG R00038; MetaCyc PROPIOIN-SYNTHASE-RXN; BRENDA BR48321
7. 2-hydroxy-1,2-diphenylethanone = 2 benzaldehyde
   enzyme: benzoin aldolase (EC 4.1.2.38)
   note: natural substrates
   ids: KEGG R00027; MetaCyc BENZOIN-ALDOLASE-RXN; SABIO-RK 619; BRENDA BR48323
8. D-allothreonine = glycine + acetaldehyde
   enzyme: D-threonine aldolase (EC 4.1.2.42)
   note: natural substrates
   ids: KEGG R08196; MetaCyc RXN-9702; BRENDA BR48845
9. an aliphatic (S)-hydroxynitrile = cyanide + an aliphatic aldehyde or ketone
   enzyme: (S)-hydroxynitrile lyase (EC 4.1.2.47)
   note: Hydroxynitrile lyases catalyses the the cleavage of hydroxynitriles into cyanide and the corresponding aldehyde or ketone. In nature the liberation of cyanide serves as a defense mechanism against herbivores and microbial attack in plants. In vitro the enzymes from Manihot esculenta and Hevea brasiliensis accept a broad range of aliphatic and aromatic carbonyl compounds as substrates and catalyse the formation of (S)-hydroxynitriles.; natural substrates, generic
   ids: MetaCyc RXN-11731; BRENDA BR49332
10. an aromatic (S)-hydroxynitrile = cyanide + an aromatic aldehyde
   enzyme: (S)-hydroxynitrile lyase (EC 4.1.2.47)
   note: natural substrates
   ids: MetaCyc RXN-11732; BRENDA BR49333
11. (4S)-4-hydroxy-2-oxoglutarate = pyruvate + glyoxylate
   enzyme: 2-dehydro-3-deoxy-phosphogluconate aldolase (EC 4.1.2.14)
   note: natural substrates
   ids: MetaCyc RXN-13990; SABIO-RK 13983; BRENDA BR50474
12. feruloyl-CoA + H2O = vanillin + acetyl-CoA
   enzyme: feruloyl-CoA hydratase/lyase (EC 4.1.2.61)
   note: natural substrates
   ids: MetaCyc RXN-21004; BRENDA BR53037
13. 4-hydroxycinnamoyl-CoA + H2O = 4-hydroxybenzaldehyde + acetyl-CoA
   enzyme: feruloyl-CoA hydratase/lyase (EC 4.1.2.61)
   note: natural substrates
   ids: MetaCyc RXN-21006; BRENDA BS141629
14. (E)-caffeoyl-CoA + H2O = 3,4-dihydroxybenzaldehyde + acetyl-CoA
   enzyme: feruloyl-CoA hydratase/lyase (EC 4.1.2.61)
   note: natural substrates
   ids: MetaCyc RXN-21005; BRENDA BS368234
15. dihydroxyacetone + D-glyceraldehyde 3-phosphate = D-fructose 6-phosphate
   enzyme:  (EC 4.1.2); fructose-bisphosphate aldolase (EC 4.1.2.13)
   note: natural substrates
   ids: MetaCyc RXN0-313; BRENDA BS397005,BS420607
16. glycine + glycolaldehyde = L-4-hydroxythreonine
   enzyme: low-specificity L-threonine aldolase (EC 4.1.2.48)
   note: natural substrates
   ids: MetaCyc RXN0-6563; BRENDA BS415649
17. 7,8-dihydromonapterin = 6-hydroxymethyl-7,8-dihydropterin + glycolaldehyde
   enzyme: dihydroneopterin aldolase (EC 4.1.2.25)
   note: natural substrates
   ids: MetaCyc RXN-10857; SABIO-RK 15712; BRENDA BS428112
18. 2-hydroxyphytanoyl-CoA = pristanal + formyl-CoA
   enzyme:  (EC 4.1.2); 2-hydroxyacyl-CoA lyase (EC 4.1.2.63)
   note: natural substrates
   ids: MetaCyc RXN-14104; BRENDA BS458426
19. 2-hydroxy-3-methylhexadecanoyl-CoA = 2-methylpentadecanal + formyl-CoA
   enzyme:  (EC 4.1.2); 2-hydroxyacyl-CoA lyase (EC 4.1.2.63)
   note: natural substrates
   ids: MetaCyc RXN-14105; SABIO-RK 14308; BRENDA BS458925
20. 3-deoxy-D-manno-octulosonate = pyruvate + D-arabinose
   enzyme: 3-deoxy-D-manno-octulosonate aldolase (EC 4.1.2.23)
   note: natural substrates
   ids: KEGG R01576; MetaCyc 4.1.2.23-RXN; BRENDA BR3363,BS381718
21. 2-Keto-3-deoxy-D-fuconate = Pyruvate + D-lactaldehyde
   enzyme: 2-dehydro-3-deoxy-L-pentonate aldolase (EC 4.1.2.18)
   note: natural substrates
   ids: KEGG R03081; BRENDA BS1697
22. pyruvate + D-glyceraldehyde = 2-dehydro-3-deoxy-D-galactonate
   enzyme: 2-dehydro-3-deoxy-phosphogluconate aldolase (EC 4.1.2.14); 2-dehydro-3-deoxy-6-phosphogalactonate aldolase (EC 4.1.2.21); 3-deoxy-D-manno-octulosonate aldolase (EC 4.1.2.23); 2-dehydro-3-deoxy-D-gluconate aldolase (EC 4.1.2.51); 2-dehydro-3-deoxy-phosphogluconate/2-dehydro-3-deoxy-6-phosphogalactonate aldolase (EC 4.1.2.55)
   note: natural substrates
   ids: SABIO-RK 7074; BRENDA BS18501
23. 2,3-dihydro-2,3-dihydroxybenzoyl-CoA + H2O = 3,4-dehydroadipyl-CoA semialdehyde + formate
   enzyme: 2,3-epoxybenzoyl-CoA dihydrolase (EC 4.1.2.44)
   note: natural substrates
   ids: SABIO-RK 12865; BRENDA BS402317
24. Cyanohydrin <=> Cyanide ion + Aldehyde
   enzyme: (R)-mandelonitrile lyase (EC 4.1.2.10); hydroxymandelonitrile lyase (EC 4.1.2.11); (S)-hydroxynitrile lyase (EC 4.1.2.47)
   note: general reaction; natural substrates
   ids: KEGG R01409
25. Cyanohydrin <=> Ketone + Cyanide ion
   enzyme: (R)-mandelonitrile lyase (EC 4.1.2.10); hydroxymandelonitrile lyase (EC 4.1.2.11); aliphatic (R)-hydroxynitrile lyase (EC 4.1.2.46); (S)-hydroxynitrile lyase (EC 4.1.2.47)
   note: general reaction; natural substrates
   ids: KEGG R02811
26. (S)-Hydroxynitrile <=> Cyanide ion + Aldehyde
   enzyme: (S)-hydroxynitrile lyase (EC 4.1.2.47)
   note: R1 = aliphatic, aromatic, R2 = -H   R = aliphatic, aromatic; natural substrates
   ids: KEGG R09359
27. 2-Hydroxy-3-methyl-fatty-acyl-CoA <=> 2-Methyl-branched fatty aldehyde + Formyl-CoA
   enzyme: 2-hydroxyacyl-CoA lyase (EC 4.1.2.63)
   note: natural substrates, generic
   ids: 
28. (2R)-2-Hydroxy-long-chain fatty acyl-CoA <=> Long-chain fatty aldehyde + Formyl-CoA
   enzyme: 2-hydroxyacyl-CoA lyase (EC 4.1.2.63)
   note: natural substrates, generic
   ids: 
29. D-sedoheptulose 1-phosphate = glycerone phosphate + D-erythrose
   enzyme: fructose-bisphosphate aldolase (EC 4.1.2.13)
   note: |FRAME: CPD-21527| was shown to be a substrate for aldolase B (|FRAME: EC-4.1.2.13|), which cleaves it to |FRAME: DIHYDROXY-ACETONE-PHOSPHATE| and |FRAME: ERYTHROSE| |CITS: [18775706]|; natural substrates
   ids: MetaCyc RXN-19916
30. sphingosine 1-phosphate = phosphoethanolamine + palmitaldehyde
   enzyme: sphinganine-1-phosphate aldolase (EC 4.1.2.27)
   note: natural substrates
   ids: BRENDA BS1742
31. (E)-2'-hydroxybenzylidenepyruvate + O2 = salicylaldehyde + pyruvate
   enzyme: trans-o-hydroxybenzylidenepyruvate hydratase-aldolase (EC 4.1.2.45)
   note: natural substrates
   ids: BRENDA BS402291
32. 2-dehydro-3-deoxy-L-rhamnonate = pyruvate + (R)-lactaldehyde
   enzyme: 2-keto-3-deoxy-L-rhamnonate aldolase (EC 4.1.2.53)
   note: natural substrates
   ids: BRENDA BS422393
33. ferulate + H2O = vanillin + acetate
   enzyme: ferulate aldolase (EC 4.1.2.B12)
   note: natural substrates
   ids: BRENDA BR52899
34. 6-hydroxymethyl-7,8-dihydropterin + glycolaldehyde = 7,8-dihydroneopterin + 7,8-dihydromonapterin
   enzyme: dihydroneopterin aldolase (EC 4.1.2.25)
   note: natural substrates
   ids: BRENDA BS428108
35. D-xylulose 5-phosphate = pyruvate + acetyl phosphate
   enzyme: phosphoketolase (EC 4.1.2.9)
   note: natural substrates
   ids: BRENDA BS398856
36. a (2R)-2-hydroxy-Cn-long-chain fatty acyl-CoA = a Cn-1-long-chain fatty aldehyde + formyl-CoA
   enzyme: 2-hydroxyacyl-CoA lyase (EC 4.1.2.63)
   note: natural substrates, generic
   ids: BRENDA BR53302
37. a 2-hydroxy-3-methyl-Cn-fatty-acyl-CoA = a 2-methyl-branched Cn-1-fatty aldehyde + formyl-CoA
   enzyme: 2-hydroxyacyl-CoA lyase (EC 4.1.2.63)
   note: natural substrates, generic
   ids: BRENDA BR53301
38. formate + acetaldehyde = lactate
   enzyme: lactate aldolase (EC 4.1.2.36)
   note: natural substrates
   ids: BRENDA BS363298